SNX12 (sorting nexin 12)
Signalling relations curated in SPIKE. Organism: Homo sapiens.

Interacts with: FYN [PMID 17474147]; ABL1 [PMID 17474147]; NCK1 [PMID 17474147]